Pentose phosphate pathway in Meyerozyma guilliermondii (strain ATCC 6260 / CBS 566 / DSM 6381 / JCM 1539 / NBRC 10279 / NRRL Y-324) (Yeast) (Candida guilliermondii)

Class: Carbohydrate degradation

Sub-pathway: D-ribose 5-phosphate from D-ribulose 5-phosphate (non-oxidative stage)
Step 1 of 1: Ribose-5-phosphate isomerase, gene RKI1, UniProt A5DFH6, EC 5.3.1.6
  aldehydo-D-ribose 5-phosphate = D-ribulose 5-phosphate [RHEA:14657]
  Location: Cytoplasm
